# Transitional endoplasmic reticulum ATPase (gene VCP, UniProt P55072, HMDBP11971, locus 9p13.3); also called TER ATPase, 15S Mg(2+)-ATPase p97 subunit, Valosin-containing protein, VCP

Organism: Homo sapiens
EC: 3.6.4.6
Specific function: Necessary for the fragmentation of Golgi stacks during mitosis and for their reassembly after mitosis. Involved in the formation of the transitional endoplasmic reticulum (tER). The transfer of membranes from the endoplasmic reticulum to the Golgi apparatus occurs via 50-70 nm transition vesicles which derive from part-rough, part-smooth transitional elements of the endoplasmic reticulum (tER). Vesicle budding from the tER is an ATP-dependent process. The ternary complex containing UFD1L, VCP and NPLOC4 binds ubiquitinated proteins and is necessary for the export of misfolded proteins from the ER to the cytoplasm, where they are degraded by the proteasome. The NPLOC4-UFD1L-VCP complex regulates spindle disassembly at the end of mitosis and is necessary for the formation of a closed nuclear envelope. Regulates E3 ubiquitin-protein ligase activity of RNF19A (By similarity). Component of the VCP/p97-AMFR/gp78 complex that participates in the final step of the sterol-mediated ubiquitination and endoplasmic reticulum-associated degradation (ERAD) of HMGCR. Also involved in DNA damage response: recruited to double-strand breaks (DSBs) sites in a RNF8- and RNF168-dependent manner and promotes the recruitment of TP53BP1 at DNA damage sites. Recruited to stalled replication forks by SPRTN: may act by mediating extraction of DNA polymerase eta (POLH) to prevent excessive translesion DNA synthesis and limit the incidence of mutations induced by DNA damage.

## Associated metabolites
Adenosine triphosphate; Water; ADP; Phosphate

## Pathways
Legionellosis (map05134); Protein processing in endoplasmic reticulum (map04141)

## Gene Ontology
Biological process: protein ubiquitination; double-strand break repair; translesion synthesis; positive regulation of proteasomal ubiquitin-dependent protein catabolic process; ER-associated protein catabolic process; endoplasmic reticulum unfolded protein response; ER to Golgi vesicle-mediated transport; aggresome assembly; positive regulation of protein complex assembly; retrograde protein transport, ER to cytosol; protein homooligomerization; protein N-linked glycosylation via asparagine; activation of cysteine-type endopeptidase activity involved in apoptotic process
Cellular component: proteasome complex; nucleus; cytosol; endoplasmic reticulum; site of double-strand break
Molecular function: polyubiquitin binding; ATP binding; lipid binding; ATPase activity